Ortholog: tRNA (cytosine34-C5)-methyltransferase
KEGG ortholog K21969
Symbol: NSUN3
EC: 2.1.1.-

Diseases
Combined oxidative phosphorylation deficiency (H00891)

Functional classification
KEGG Orthology (KO) > Brite Hierarchies > Protein families: genetic information processing > Transfer RNA biogenesis
KEGG Orthology (KO) > Brite Hierarchies > Protein families: genetic information processing > Mitochondrial biogenesis
Transfer RNA biogenesis > Eukaryotic type > tRNA modification factors > Methyltransferases
Mitochondrial biogenesis > Mitochondrial DNA transcription, translation, and replication factors > Mitochondrial transcription and translation factors > Other mitochondrial DNA transcription and translation factors

Genes in model organisms
Homo sapiens (human): NSUN3
Mus musculus (house mouse): Nsun3
Rattus norvegicus (rat): Nsun3
Danio rerio (zebrafish): nsun3

Cross-references
GO: 0016428

References
Haag S et al. NSUN3 and ABH1 modify the wobble position of mt-tRNAMet to expand codon recognition in mitochondrial translation. EMBO J 35:2104-2119 (2016) doi:10.15252/embj.201694885
